RHEA:76311: L-aspartate(in) + L-glutamine(out) = L-aspartate(out) + L-glutamine(in)

Left side:
- L-aspartate [L-aspartate(1−)] (inside): CHEBI:29991; formula C4H6NO4, charge -1; SMILES [NH3+][C@@H](CC(=O)[O-])C(=O)[O-]
- L-glutamine [L-glutamine zwitterion] (outside): CHEBI:58359; formula C5H10N2O3, charge 0; SMILES NC(=O)CC[C@H]([NH3+])C(=O)[O-]
Right side:
- L-aspartate [L-aspartate(1−)] (outside): CHEBI:29991; formula C4H6NO4, charge -1; SMILES [NH3+][C@@H](CC(=O)[O-])C(=O)[O-]
- L-glutamine [L-glutamine zwitterion] (inside): CHEBI:58359; formula C5H10N2O3, charge 0; SMILES NC(=O)CC[C@H]([NH3+])C(=O)[O-]
Reaction SMILES (left to right): [NH3+][C@@H](CC(=O)[O-])C(=O)[O-].NC(=O)CC[C@H]([NH3+])C(=O)[O-]>>[NH3+][C@@H](CC(=O)[O-])C(=O)[O-].NC(=O)CC[C@H]([NH3+])C(=O)[O-]
Status: approved, transport across a membrane, chemically balanced.

Enzymes curated in Swiss-Prot (3 proteins, 3 organisms):
- Mus musculus (Mouse): Slc7a13, Solute carrier family 7 member 13 (Q91WN3; experimental; PMID:26739563)
- Homo sapiens (Human): SLC7A13, Solute carrier family 7 member 13 (Q8TCU3; by similarity)
- Rattus norvegicus (Rat): Slc7a13, Solute carrier family 7 member 13 (Q5RKI7; by similarity)

Literature: PMID:26739563
